MNXR206181: reaction in the MetaNetX namespace

Reaction: 4-Hydroxyphenobarbital (MNXM159175) [side 1] = 4-Hydroxyphenobarbital (MNXM159175) [side 2]
Mass and charge balanced. Transport between compartments.
Compounds:
- 4-Hydroxyphenobarbital (MNXM159175; chebi:180569), C12H12N2O4, charge 0, SMILES CCC1(C2=CC=C(O)C=C2)C(=O)NC(=O)NC1=O

The same reaction in each source database:
- VMH OH_PBLte: P-Hydroxyphenobarbital [cytosol] => P-Hydroxyphenobarbital [extracellular]
- VMH OH_PBLtepp: P-Hydroxyphenobarbital [cytosol] => P-Hydroxyphenobarbital [periplasm]
- VMH OH_PBLtex: P-Hydroxyphenobarbital [extracellular] => P-Hydroxyphenobarbital [periplasm]
